MNXR198051: (Kdo)3-lipid IVA (2-4) 3-deoxy-D-manno-octulosonic acid transferase

Reaction: CMP (MNXM1103302) + 3 H(+) (MNXM1) + alpha-Kdo-(2->8)-[alpha-Kdo-(2->4)]-alpha-Kdo-(2->4)-alpha-Kdo-(2->6)-lipid IVA (MNXM7891) = CMP-3-deoxy-alpha-D-manno-octulosonic acid (MNXM1364524) + alpha-Kdo-(2->8)-alpha-Kdo-(2->4)-alpha-Kdo-(2->6)-lipid IVA (E. coli) (MNXM4884)
Mass and charge balanced.
EC numbers: 2.4.99.15 ((Kdo)3-lipid IVA (2-4) 3-deoxy-D-manno-octulosonic acid transferase)

The same reaction in each source database:
- MetaCyc RXN-11327: CMP-3-deoxy-beta-D-manno-octulosonate + alpha-Kdo-(2->8)-alpha-Kdo-(2->4)-alpha-Kdo-(2->6)-lipid IVA => alpha-Kdo-(2->8)-[alpha-Kdo-(2->4)]-alpha-Kdo-(2->4)-alpha-Kdo-(2->6)-lipid IVA + CMP + H+
